xanthosine
Rattus norvegicus, Comparative Toxicogenomics Database, MeSH C005893

Interactions in context:
- xanthosine inhibits the reaction [Palmitates results in decreased phosphorylation of AKT1 protein] (PMID 36627075)
- xanthosine inhibits the reaction [Palmitates results in decreased phosphorylation of FOXO1 protein] (PMID 36627075)
- xanthosine inhibits the reaction [Palmitates results in increased expression of G6PC1 protein] (PMID 36627075)
- xanthosine inhibits the reaction [Palmitates results in decreased phosphorylation of GSK3B protein] (PMID 36627075)
- xanthosine inhibits the reaction [Palmitates results in increased phosphorylation of GYS1 protein] (PMID 36627075)
- xanthosine inhibits the reaction [Palmitates results in increased expression of PCK2 protein] (PMID 36627075)

Effects on cell and tissue processes:
- xanthosine inhibits the reaction [[Palmitates affects glucose import] which results in decreased uptake of Glucose], in Hepatocytes, Cell Line (PMID 36627075)
- xanthosine inhibits the reaction [[Palmitates affects glucose metabolic process] which results in decreased metabolism of Glucose], in Hepatocytes, Cell Line (PMID 36627075)
- xanthosine inhibits the reaction [[Palmitates affects glycogen metabolic process] which results in decreased abundance of Glycogen], in Hepatocytes, Cell Line (PMID 36627075)
- [Selenium deficiency affects heterocycle metabolic process] which results in decreased abundance of xanthosine, in Heart (PMID 38796086)
- [Indomethacin affects ribonucleoside metabolic process] which results in decreased abundance of xanthosine, in Urine (PMID 36868495)
